MNXR105770: Y+LAT2 Utilized transport

Reaction: L-alanine (MNXM1105732) [side 1] + L-valine (MNXM199) [side 2] + Na(+) (MNXM27) [side 2] = L-alanine (MNXM1105732) [side 2] + L-valine (MNXM199) [side 1] + Na(+) (MNXM27) [side 1]
Mass and charge balanced. Transport between compartments.
Compounds:
- L-alanine (MNXM1105732; chebi:57972), C3H7NO2, charge 0, SMILES C[C@H]([NH3+])C(=O)[O-]
- L-valine (MNXM199; chebi:57762), C5H11NO2, charge 0, SMILES CC(C)[C@H]([NH3+])C(=O)[O-]
- Na(+) (MNXM27; chebi:29101), Na, charge 1, SMILES [Na+]

The same reaction in each source database:
- BiGG r1853 (Y+LAT2 Utilized transport): Sodium [cytosol] + L-Valine [cytosol] + L-Alanine [extracellular] = L-Alanine [cytosol] + Sodium [extracellular] + L-Valine [extracellular]
- VMH r1853: Sodium [extracellular] + L-alanine [cytosol] + L-valine [extracellular] => Sodium [cytosol] + L-alanine [extracellular] + L-valine [cytosol]
